Regulation of RAC1 activity
Signed pathway graph from NCI-PID. Organism: Homo sapiens.
Genes (37): ABR, ARHGAP1, ARHGAP17, ARHGAP9, ARHGDIA, ARHGEF2, ARHGEF25, ARHGEF7, BCR, CHN1, CHN2, DEF6, DOCK1, DOCK2, DOCK6, ELMO1, KALRN, MCF2, NGEF, NME1, PAK1, PREX1, PREX2, RAC1, RACGAP1, RALBP1, RAP1GDS1, RASGRF1, RASGRF2, SOS1, SPATA13, TIAM1, TIAM2, TRIO, VAV1, VAV2, VAV3

ARHGDIA inhibits (-) PAK1
GTP activates or gives rise to (+) GDP; PAK1
ABR activates or gives rise to (+) RAC1/GDP
ARHGAP1 activates or gives rise to (+) RAC1/GDP
ARHGAP17 activates or gives rise to (+) RAC1/GDP
ARHGAP9 activates or gives rise to (+) RAC1/GDP
ARHGEF2 activates or gives rise to (+) PAK1
ARHGEF7 activates or gives rise to (+) PAK1
BCR activates or gives rise to (+) RAC1/GDP
CHN1 activates or gives rise to (+) RAC1/GDP
CHN2 activates or gives rise to (+) RAC1/GDP
DEF6 activates or gives rise to (+) PAK1
DOCK1 activates or gives rise to (+) PAK1
DOCK1/ELMO1 activates or gives rise to (+) PAK1
DOCK2 activates or gives rise to (+) PAK1
DOCK6 activates or gives rise to (+) PAK1
ELMO1 activates or gives rise to (+) PAK1
GEFT activates or gives rise to (+) PAK1
GRIT1 activates or gives rise to (+) RAC1/GDP
KALRN activates or gives rise to (+) PAK1
MCF2 activates or gives rise to (+) PAK1
NGEF activates or gives rise to (+) PAK1
NME1 inhibits (-) PAK1
PREX1 activates or gives rise to (+) PAK1
PREX2 activates or gives rise to (+) PAK1
RACGAP1 activates or gives rise to (+) RAC1/GDP
RALBP1 activates or gives rise to (+) RAC1/GDP
RAP1GDS1 activates or gives rise to (+) PAK1
RASGRF1 activates or gives rise to (+) PAK1
RASGRF2 activates or gives rise to (+) PAK1
SOS1/Eps8/AbI1 activates or gives rise to (+) PAK1
SPATA13 activates or gives rise to (+) PAK1
TIAM1 activates or gives rise to (+) PAK1
TIAM2 activates or gives rise to (+) PAK1
TRIO activates or gives rise to (+) PAK1
VAV1 activates or gives rise to (+) PAK1
VAV2 activates or gives rise to (+) PAK1
VAV3 activates or gives rise to (+) PAK1
alphaPIX (dimer) activates or gives rise to (+) PAK1
PAK1 activates or gives rise to (+) phosphate; RAC1/GDP
RAC1/GDP activates or gives rise to (+) GDP; PAK1
RHOGDI/RAC1/GDP is a complex of ARHGDIA, RAC1/GDP
RAC1/GTP/RHOGDI is a complex of ARHGDIA, PAK1